Caption: The amyloidogenic processing (AP) of amyloid precursor protein (APP) holoprotein. In this pathway β-secretase/BACE1 and γ-secretase sequentially cleave APP holoprotein yielding several Aβ peptide isoforms. The two most prevalent Aβ isoforms are the 40- and 42-amino acid-long residues, the length of which is determined by the cleavage site of the γ-secretase. Under physiological conditions the synthesis of monomeric neurotrophic Aβ peptides is very limited. However, when over produced Aβ peptide monomers end up aggregating first into soluble oligomers (Aβ-os), the first Alzheimer’s disease (AD) drivers, next into insoluble fibrils, and eventually into senile plaques. The latter can both take up and release the neurotoxic Aβ-os. The Aβ42 isoform is the main component of senile plaques as is it highly prone to oligomeric and polymeric (fibrillar) aggregation. The Aβ-os interact with several nerve cell membrane receptors, including the calcium-sensing receptor (CaSR). Notably, CaSR-bound Aβ-os trigger a complex set of intracellular signals that promote the development and progression of AD neuropathology (see for further details).
Paper: Family C G-Protein-Coupled Receptors in Alzheimer’s Disease and Therapeutic Implications. Ilaria Dal Prà, et al. Front Pharmacol. 2019;10:1282. PMC6826475, F2
Pathway figure: The amyloidogenic processing (AP) of amyloid precursor protein (APP) holoprotein
